N0-N2b:*+*-O1b+O3a:*-*
KEGG reaction class RC00176 (atom-type changes at the reaction centre, the different atoms and the matched atoms)

## Substrate-product pairs
* Ammonia / Nitrite

## Reactions
* Ammonia + 3 NAD+ + 2 H2O <=> Nitrite + 3 NADH + 3 H+ (R00787)
* Ammonia + 2 H2O + 6 Ferricytochrome c <=> Nitrite + 6 Ferrocytochrome c + 6 H+ (R05712)
* Ammonia + 2 H2O + 6 Oxidized ferredoxin <=> Nitrite + 6 Reduced ferredoxin + 6 H+ (R00790)
* Ammonia + 3 NADP+ + 2 H2O <=> Nitrite + 3 NADPH + 3 H+ (R00789)

## Pathways
* Nitrogen metabolism (rn00910)
* Metabolic pathways (rn01100)
* Microbial metabolism in diverse environments (rn01120)
* Nitrogen cycle (rn01310)

## Orthologs
* nitrite reductase [NAD(P)H] [EC:1.7.1.4] (K00361)
* nitrite reductase (NADH) large subunit [EC:1.7.1.15] (K00362)
* nitrite reductase (NADH) small subunit [EC:1.7.1.15] (K00363)
* ferredoxin-nitrite reductase [EC:1.7.7.1] (K00366)
* nitrite reductase (cytochrome c-552) [EC:1.7.2.2] (K03385)
* cytochrome c-type biogenesis protein NrfE (K04016)
* cytochrome c nitrite reductase small subunit (K15876)
* nitrite reductase (NAD(P)H) [EC:1.7.1.4] (K17877)
* nitrite reductase [NAD(P)H] small subunit [EC:1.7.1.4] (K26138)
* nitrite reductase [NAD(P)H] large subunit [EC:1.7.1.4] (K26139)
